Drug: Bromfenac sodium (USAN)
KEGG drug D03163
Also called: Bromfenac sodium hydrate (JP18); Bromfenac sodium sesquihydrate; Bromday (TN); Prolensa (TN); Xibrom (TN); Yellox (TN)

[Properties]
- Formula: (C15H11BrNO3)2. 2Na. 3H2O
- Exact mass: 763.9957
- Mol weight: 766.34

[Efficacy]
- Analgesic, Anti-inflammatory (ophthalmic), COX inhibitor

[Targets]
- PTGS1 (COX1)
- PTGS2 (COX2)

[Pathways of the targets]
- Arachidonic acid metabolism (hsa00590)

[Class]
- Anti-inflammatory
- DG01504  Nonsteroidal anti-inflammatory drug (NSAID)
- DG01906  Anti-inflammatory drug, acetic acid derivatives
- DG01898  Anti-inflammatory drug, phenylacetic acid derivative

[Products]
- BROMFENAC (ARMAS PHARMACEUTICALS), BROMFENAC (Alembic Pharmaceuticals Limited), BROMFENAC (Amneal Pharmaceuticals NY LLC), BROMFENAC (Aurobindo Pharma Limited), BROMFENAC (Fosun Pharma USA), BROMFENAC (Gland Pharma Limited), BROMFENAC (Lupin Pharmaceuticals), BROMFENAC (Lupin Pharmaceuticals), BROMFENAC (Sun Pharmaceutical Industries), BROMFENAC OPHTHALMIC SOLUTION (Bausch & Lomb Americas), BROMFENAC OPHTHALMIC SOLUTION (Dr. Reddy's Laboratories), BROMFENAC OPHTHALMIC SOLUTION 0.09% (Alembic Pharmaceuticals), BROMFENAC OPHTHALMIC SOLUTION, 0.07% (Apotex Corp.), BROMFENAC SODIUM (Alembic Pharmaceuticals Limited), BROMFENAC SODIUM (Alembic Pharmaceuticals), BROMFENAC SODIUM (Lupin Pharmaceuticals)

[Classification]
- Anatomical Therapeutic Chemical (ATC) classification > S SENSORY ORGANS > S01 OPHTHALMOLOGICALS > S01B ANTIINFLAMMATORY AGENTS > S01BC Antiinflammatory agents, non-steroids > S01BC11 Bromfenac
- USP drug classification > Ophthalmic Agents > Ophthalmic Anti-inflammatories > Nonsteroidal Anti-Inflammatory Drugs, Ophthalmic > Bromfenac
- Therapeutic category of drugs in Japan > 1  Agents affecting nervous system and sensory organs > 13  Agents affecting sensory organs > 131  Ophthalmic agents > 1319  Others
- Drug groups > Anti-inflammatory > DG01504  Nonsteroidal anti-inflammatory drug (NSAID) > DG01906  Anti-inflammatory drug, acetic acid derivatives > DG01898  Anti-inflammatory drug, phenylacetic acid derivative > DG01128  Bromfenac
- Drug classes > Anti-inflammatory > DG01504  Nonsteroidal anti-inflammatory drug (NSAID)
- Target-based classification of drugs > Enzymes > Oxidoreductases (EC1) > Prostaglandin synthase > PTGS1 (COX1)
- Target-based classification of drugs > Enzymes > Oxidoreductases (EC1) > Prostaglandin synthase > PTGS2 (COX2)
- Drugs listed in the Japanese Pharmacopoeia > Chemicals
- New drug approvals in Europe [br08329.html] > European public assessment reports (EPAR) authorised medicine
- New drug approvals in Japan [br08318.html] > Drugs with new active ingredients

[Comment]
- Therapeutic category: 1319
- ATC code: S01BC11
- Chemical structure group: DG01128
- Product (DG01128): D03163<JP/US>

[Cross-references]
- CAS: 120638-55-3
- PubChem: 17397317
- LigandBox: D03163
- NIKKAJI: J2.213.703D
